D-psicose 3-epimerase
EC 5.1.3.30
Class: Isomerases > Racemases and epimerases > Acting on carbohydrates and derivatives
Systematic name: D-psicose 3-epimerase
Also called: D-allulose 3-epimerase; DPEase (ambiguous)

## Reaction
- D-psicose = D-fructose

## Reactions in KEGG
- D-Psicose <=> D-Fructose (R10817)

## Substrates
- D-psicose

## Products
- D-fructose

## Comment
- The enzyme is highly specific for D-psicose and shows very low activity with D-tagatose (cf. EC 5.1.3.31, D-tagatose 3-epimerase). The enzyme from the bacterium Clostridium scindens requires Mn2+ [1], whereas the enzymes from the bacteria Clostridium cellulolyticum [2,5], Clostridium sp. BNL1100 [3], and Clostridium bolteae [4] require Co2+ as optimum cofactor. The enzyme from Ruminococcus sp. [6] is not dependent on the presence of metal ions, but its activity is enhanced by Mn2+.

## Orthologs
- D-psicose/D-tagatose/L-ribulose 3-epimerase (dpe, lre, K18910)

## History
- EC 5.1.3.30 created 2014

## References
- Mu W et al. Cloning, expression, and characterization of a D-psicose 3-epimerase from Clostridium cellulolyticum H10. J Agric Food Chem 59:7785-92 (2011) PMID:21663329
- Chan HC et al. Crystal structures of D-psicose 3-epimerase from Clostridium cellulolyticum H10 and its complex with ketohexose sugars. Protein Cell 3:123-31 (2012) PMID:22426981
- Zhu Y et al. Overexpression of D-psicose 3-epimerase from Ruminococcus sp. in Escherichia coli and its potential application in D-psicose production. Biotechnol Lett 34:1901-6 (2012) PMID:22760176
- Zhang W et al. Characterization of a novel metal-dependent D-psicose 3-epimerase from Clostridium scindens 35704. PLoS One 8:e62987 (2013) PMID:23646168
- Mu W et al. Characterization of a D-psicose-producing enzyme, D-psicose 3-epimerase, from Clostridium sp. Biotechnol Lett 35:1481-6 (2013) PMID:23660703
- Jia M et al. A D-psicose 3-epimerase with neutral pH optimum from Clostridium bolteae for D-psicose production: cloning, expression, purification, and characterization. Appl Microbiol Biotechnol 98:717-25 (2014) PMID:23644747
